Ingenuity Pathway Analysis networks
Next-generation transcriptome sequencing of the premenopausal breast epithelium using specimens from a normal human breast tissue bank. Ivanesa Pardo, et al. Breast Cancer Res. 2014;16(2):R26-R26. PMC4053088, F1

Ingenuity Pathway Analysis networks. The three most significant networks as determined by Ingenuity Pathway Analysis were merged. The top functions represented in this figure are cell cycle; cellular assembly and organization; DNA replication, recombination, and repair.
